Organism: Homo sapiens

Regulation collected from pathway and interaction resources:
- HAMP (Hepcidin) inhibits [this gene product] [HINT, HPRD, KEGG; PMID 15514116, 32814342]
- CP (Ceruloplasmin) acts on [this gene product] [CellTalkDB, EMBRACE, Fantom5, Ramilowski2015, connectomeDB2020, iTALK, talklr; PMID 24921009]
- AR (Androgen receptor) regulates transcription of [this gene product] [HTRIdb; PMID 20610535]
- BACH1 (Transcription regulator protein BACH1) induces transcription of [this gene product] [ExTRI, NTNU.Curated; PMID 20179090]
- NR1I2 (Nuclear receptor subfamily 1 group I member 2) induces transcription of [this gene product] [HTRI, HTRIdb, DoRothEA confidence D; PMID 19129222]
- PPARA (Peroxisome proliferator-activated receptor alpha) induces transcription of [this gene product] [NTNU.Curated; PMID 15537571]
- hsa-miR-485-3p targets the mRNA of [this gene product] [miRTarBase; PMID 23593016]
- Binding partners, no direction known: GOLM1 [HPRD, SPIKE; PMID 16169070]

Intercellular roles and location: cell surface, intracellular, plasma membrane, transmembrane, transporter

Target: SLC40A1
Identifier: Q9NP59
Protein name: Ferroportin